Organism: Homo sapiens

Complexes listed under this subunit:
1. [this subunit] x2 [PDB; PDB:5c9k, PDB:1pw3, PDB:3bdx]

Subunit: Q96JD1